References for The Sugarcane Mosaic Virus 6K2 Protein (ScMV-6K2) Family (TC 8.A.236)
============================================================

Zhang, H., Z. Yang, G. Cheng, T. Luo, K. Zeng, W. Jiao, Y. Zhou, G. Huang, J. Zhang, and J. Xu. (2023). Sugarcane mosaic virus employs 6K2 protein to impair ScPIP2; 4 transport of H2O2 to facilitate virus infection. Plant Physiol. [Epub: Ahead of Print]